3-(4-methylphenylsulfonyl)-2-propenenitrile
organism not stated, Comparative Toxicogenomics Database, MeSH C434003

3-(4-methylphenylsulfonyl)-2-propenenitrile results in decreased activity of protein:
- NFKBIA (PMID 15588712)

3-(4-methylphenylsulfonyl)-2-propenenitrile results in decreased phosphorylation of:
- NFKBIA (PMID 15986728)

3-(4-methylphenylsulfonyl)-2-propenenitrile results in decreased susceptibility to protein:
- TNF (PMID 23423712)

Interactions in context:
- 3-(4-methylphenylsulfonyl)-2-propenenitrile inhibits the reaction [TNF protein results in increased expression of ICAM1 protein] (PMID 18931039)
- 3-(4-methylphenylsulfonyl)-2-propenenitrile inhibits the reaction [TNF results in increased phosphorylation of NFKBIA protein] (PMID 23423712)

Effects on cell and tissue processes:
- 3-(4-methylphenylsulfonyl)-2-propenenitrile inhibits the reaction [TNF protein results in increased I-kappaB phosphorylation] (PMID 23423712)
- 3-(4-methylphenylsulfonyl)-2-propenenitrile affects negative regulation of NF-kappaB transcription factor activity (PMID 23503627, 23831309, 24961358)
- 3-(4-methylphenylsulfonyl)-2-propenenitrile analog results in decreased positive regulation of NF-kappaB transcription factor activity (PMID 27020609)
